huckebein
KEGG ortholog K12379
Symbol: HKB

Pathways
- MAPK signaling pathway - fly (map04013)

Functional classification
- KEGG Orthology (KO) > Brite Hierarchies > Protein families: genetic information processing > Transcription factors
- Transcription factors > Eukaryotic type > Zinc finger > Cys2His2 SP/KLF family and related proteins

Genes in model organisms
- Drosophila melanogaster (fruit fly): hkb

References
- Paroush Z et al. Torso signalling regulates terminal patterning in Drosophila by antagonising Groucho-mediated repression. Development 124:3827-34 (1997) PMID:9367438
- Andrioli LP et al. Huckebein is part of a combinatorial repression code in the anterior blastoderm. Dev Biol 361:177-85 (2012) doi:10.1016/j.ydbio.2011.10.016
